GOLGA8F: innate immunity interactions
Curated in InnateDB. Organism: Homo sapiens.

BAAT interacts with GOLGA8F (physical association). two hybrid, PMID 25416956